RHEA:49268: 25-hydroxy-24-oxocalciol + 2 reduced [adrenodoxin] + O2 + 2 H(+) = 23S,25-dihydroxy-24-oxocholecalciferol + 2 oxidized [adrenodoxin] + H2O

Left side:
- 25-hydroxy-24-oxocalciol: CHEBI:47805; formula C27H42O3, charge 0; SMILES C=C1CC[C@H](O)C/C1=C/C=C1\CCC[C@]2(C)[C@@H]([C@H](C)CCC(=O)C(C)(C)O)CC[C@@H]12
- O2 [dioxygen]: CHEBI:15379; formula O2, charge 0; SMILES O=O
- 2 x reduced [adrenodoxin]: GENERIC:9998; reactive part [2Fe-2S](1+) (CHEBI:33738)
- 2 x H(+) [hydron]: CHEBI:15378; formula H, charge 1; SMILES [H+]
Right side:
- 23S,25-dihydroxy-24-oxocholecalciferol [23(S),25-dihydroxy-24-oxovitamin D3]: CHEBI:90980; formula C27H42O4, charge 0; SMILES C=C1CC[C@H](O)C/C1=C/C=C1\CCC[C@]2(C)[C@@H]([C@H](C)C[C@H](O)C(=O)C(C)(C)O)CC[C@@H]12
- H2O [water]: CHEBI:15377; formula H2O, charge 0; SMILES O
- 2 x oxidized [adrenodoxin]: GENERIC:9999; reactive part [2Fe-2S](2+) (CHEBI:33737)
Reaction SMILES (left to right): [H][C@@]12CC[C@]([H])([C@H](C)CCC(=O)C(C)(C)O)[C@@]1(C)CCC/C2=C\C=C1\C[C@@H](O)CCC1=C.S1[Fe]S[Fe+]1.S1[Fe]S[Fe+]1.O=O.[H+].[H+]>>[H][C@@]12CC[C@]([H])([C@H](C)C[C@H](O)C(=O)C(C)(C)O)[C@@]1(C)CCC/C2=C\C=C1\C[C@@H](O)CCC1=C.S1[Fe+]S[Fe+]1.S1[Fe+]S[Fe+]1.[H]O[H]
Status: approved, chemically balanced.

Enzymes curated in Swiss-Prot (3 proteins, 3 organisms):
- Homo sapiens (Human): CYP24A1, 1,25-dihydroxyvitamin D(3) 24-hydroxylase, mitochondrial (Q07973; physiological direction left-to-right; experimental; PMID:11012668, PMID:24893882, PMID:8679605)
- Rattus norvegicus (Rat): Cyp24a1, 1,25-dihydroxyvitamin D(3) 24-hydroxylase, mitochondrial (Q09128; physiological direction left-to-right; experimental; PMID:10231362)
- Mus musculus (Mouse): Cyp24a1, 1,25-dihydroxyvitamin D(3) 24-hydroxylase, mitochondrial (Q64441; physiological direction left-to-right; by similarity)

Literature: PMID:11012668, PMID:24893882, PMID:8679605
